Disease-specific interactome alterations via epichaperomics: the case for Alzheimer’s disease
Disease-specific interactome alterations via epichaperomics: the case for Alzheimer’s disease. Stephen D. Ginsberg, et al. FEBS J. ;289(8):2047-2066. PMC8611103, F3

Interactome changes as identified by epichaperomics following individual AD- and AD-relevant model stressor conditions via Venn diagram and Reactome pathway enrichment analyses. In the Venn diagram (center), each circle represents the number of proteins whose connectivity is significantly affected by each stressor. In the Reactome maps, generated in Cytoscape, each circle represents a function (i.e., a protein pathway). The center Reactome map is a merged map depiction of all four individual stressor conditions (left- and right-side panels). If the circle is divided into blue, yellow, red and green segments, it means all four stressors (or stressors characteristic of each condition) mediate imbalances in the select pathway. An exclusively red circle indicates the pathway alteration is AD-specific. Key: human brains (sporadic late-onset AD vs NCI), iPSC-derived neurons (APP duplication vs WT), transgenic mouse brains (PS19 vs WT), and cellular models of human tau toxicity (N2a cells overexpressing human tau vs N2a cells with vector only). Figure adapted from [].

Possible Homo sapiens genes, matched automatically to the figure's text: RHO, MICE, HLA-DRB1
Possible Mus musculus genes, matched automatically to the figure's text: nd, Ad, Rho, nr
